RHEA:24785: 3-(3-hydroxy-phenyl)propanoic acid hydroxylase

Enzyme classification: EC 1.14.13.127, 3-(3-hydroxy-phenyl)propanoic acid hydroxylase
Equation: 3-(3-hydroxyphenyl)propanoate + NADH + O2 + H(+) = 3-(2,3-dihydroxyphenyl)propanoate + NAD(+) + H2O
Left side:
- 3-(3-hydroxyphenyl)propanoate: CHEBI:57277; formula C9H9O3, charge -1; SMILES O=C([O-])CCc1cccc(O)c1
- NADH [NADH(2−)]: CHEBI:57945; formula C21H27N7O14P2, charge -2; SMILES NC(=O)C1=CN([C@@H]2O[C@H](COP(=O)([O-])OP(=O)([O-])OC[C@H]3O[C@@H](n4cnc5c(N)ncnc54)[C@H](O)[C@@H]3O)[C@@H](O)[C@H]2O)C=CC1
- O2 [dioxygen]: CHEBI:15379; formula O2, charge 0; SMILES O=O
- H(+) [hydron]: CHEBI:15378; formula H, charge 1; SMILES [H+]
Right side:
- 3-(2,3-dihydroxyphenyl)propanoate: CHEBI:46951; formula C9H9O4, charge -1; SMILES O=C([O-])CCc1cccc(O)c1O
- NAD(+) [NAD(1−)]: CHEBI:57540; formula C21H26N7O14P2, charge -1; SMILES NC(=O)c1ccc[n+]([C@@H]2O[C@H](COP(=O)([O-])OP(=O)([O-])OC[C@H]3O[C@@H](n4cnc5c(N)ncnc54)[C@H](O)[C@@H]3O)[C@@H](O)[C@H]2O)c1
- H2O [water]: CHEBI:15377; formula H2O, charge 0; SMILES O
Reaction SMILES (left to right): O=C([O-])CCC1=CC(O)=CC=C1.NC(=O)C1=CN([C@@H]2O[C@H](COP(=O)([O-])OP(=O)([O-])OC[C@H]3O[C@@H](N4C=NC5=C4N=CN=C5N)[C@H](O)[C@@H]3O)[C@@H](O)[C@H]2O)C=CC1.O=O.[H+]>>O=C([O-])CCC1=C(O)C(O)=CC=C1.NC(=O)C1=CC=C[N+]([C@@H]2O[C@H](COP(=O)([O-])OP(=O)([O-])OC[C@H]3O[C@@H](N4C=NC5=C4N=CN=C5N)[C@H](O)[C@@H]3O)[C@@H](O)[C@H]2O)=C1.[H]O[H]
Status: approved, chemically balanced.
Gene Ontology function: GO:0008688 3-(3-hydroxyphenyl)propionate hydroxylase activity
Cross-references: EcoCyc MHPHYDROXY-RXN; MetaCyc MHPHYDROXY-RXN; KEGG R06786

Enzymes curated in Swiss-Prot (31 proteins, 30 organisms):
- Burkholderia cenocepacia (strain HI2424): mhpA, 3-(3-hydroxy-phenyl)propionate/3-hydroxycinnamic acid hydroxylase (A0KE38; by sequence model)
- Burkholderia orbicola (strain AU 1054): mhpA, 3-(3-hydroxy-phenyl)propionate/3-hydroxycinnamic acid hydroxylase (Q1BGA7; by sequence model)
- Burkholderia vietnamiensis (strain G4 / LMG 22486) (Burkholderia cepacia (strain R1808)): mhpA1, 3-(3-hydroxy-phenyl)propionate/3-hydroxycinnamic acid hydroxylase 1 (A4JPY1; by sequence model); mhpA2, 3-(3-hydroxy-phenyl)propionate/3-hydroxycinnamic acid hydroxylase 2 (A4JQH4; by sequence model)
- Comamonas testosteroni (Pseudomonas testosteroni): mhpA, 3-(3-hydroxy-phenyl)propionate/3-hydroxycinnamic acid hydroxylase (Q9S158; by sequence model)
- Cupriavidus pinatubonensis (strain JMP 134 / LMG 1197) (Cupriavidus necator (strain JMP 134)): mhpA, 3-(3-hydroxy-phenyl)propionate/3-hydroxycinnamic acid hydroxylase (Q476N1; by sequence model)
- Escherichia coli (strain 55989 / EAEC): mhpA, 3-(3-hydroxy-phenyl)propionate/3-hydroxycinnamic acid hydroxylase (B7L503; by sequence model)
- Escherichia coli (strain K12 / DH10B): mhpA, 3-(3-hydroxy-phenyl)propionate/3-hydroxycinnamic acid hydroxylase (B1XBJ4; by sequence model)
- Escherichia coli (strain K12): mhpA, 3-(3-hydroxy-phenyl)propionate/3-hydroxycinnamic acid hydroxylase (P77397)
- Escherichia coli (strain SE11): mhpA, 3-(3-hydroxy-phenyl)propionate/3-hydroxycinnamic acid hydroxylase (B6HZX3; by sequence model)
- Escherichia coli (strain SMS-3-5 / SECEC): mhpA, 3-(3-hydroxy-phenyl)propionate/3-hydroxycinnamic acid hydroxylase (B1LIN2; by sequence model)
- Escherichia coli O139:H28 (strain E24377A / ETEC): mhpA, 3-(3-hydroxy-phenyl)propionate/3-hydroxycinnamic acid hydroxylase (A7ZI94; by sequence model)
- Escherichia coli O157:H7: mhpA, 3-(3-hydroxy-phenyl)propionate/3-hydroxycinnamic acid hydroxylase (Q8X680; by sequence model)
- Escherichia coli O157:H7 (strain EC4115 / EHEC): mhpA, 3-(3-hydroxy-phenyl)propionate/3-hydroxycinnamic acid hydroxylase (B5Z2Q2; by sequence model)
- Escherichia coli O17:K52:H18 (strain UMN026 / ExPEC): mhpA, 3-(3-hydroxy-phenyl)propionate/3-hydroxycinnamic acid hydroxylase (B7N8Q4; by sequence model)
- Escherichia coli O7:K1 (strain IAI39 / ExPEC): mhpA, 3-(3-hydroxy-phenyl)propionate/3-hydroxycinnamic acid hydroxylase (B7NK08; by sequence model)
- Escherichia coli O8 (strain IAI1): mhpA, 3-(3-hydroxy-phenyl)propionate/3-hydroxycinnamic acid hydroxylase (B7M2Z5; by sequence model)
- Escherichia coli O81 (strain ED1a): mhpA, 3-(3-hydroxy-phenyl)propionate/3-hydroxycinnamic acid hydroxylase (B7MPB4; by sequence model)
- Escherichia coli O9:H4 (strain HS): mhpA, 3-(3-hydroxy-phenyl)propionate/3-hydroxycinnamic acid hydroxylase (A7ZWZ4; by sequence model)
- Klebsiella pneumoniae subsp. pneumoniae (strain ATCC 700721 / MGH 78578): mhpA, 3-(3-hydroxy-phenyl)propionate/3-hydroxycinnamic acid hydroxylase (A6TAC9; by sequence model)
- Klebsiella variicola (strain 342) (Klebsiella pneumoniae): mhpA, 3-(3-hydroxy-phenyl)propionate/3-hydroxycinnamic acid hydroxylase (B5XQI9; by sequence model)
- Mycobacterium avium (strain 104): mhpA, 3-(3-hydroxy-phenyl)propionate/3-hydroxycinnamic acid hydroxylase (A0QB57; by sequence model)
- Mycobacterium sp. (strain JLS): mhpA, 3-(3-hydroxy-phenyl)propionate/3-hydroxycinnamic acid hydroxylase (A3Q339; by sequence model)
- Mycobacterium sp. (strain KMS): mhpA, 3-(3-hydroxy-phenyl)propionate/3-hydroxycinnamic acid hydroxylase (A1UJP4; by sequence model)
- Mycobacterium sp. (strain MCS): mhpA, 3-(3-hydroxy-phenyl)propionate/3-hydroxycinnamic acid hydroxylase (Q1B5E2; by sequence model)
- Mycolicibacterium gilvum (strain PYR-GCK) (Mycobacterium gilvum (strain PYR-GCK)): mhpA, 3-(3-hydroxy-phenyl)propionate/3-hydroxycinnamic acid hydroxylase (A4T8B6; by sequence model)
- Mycolicibacterium paratuberculosis (strain ATCC BAA-968 / K-10) (Mycobacterium paratuberculosis): mhpA, 3-(3-hydroxy-phenyl)propionate/3-hydroxycinnamic acid hydroxylase (Q742Z1; by sequence model)
- Mycolicibacterium smegmatis (strain ATCC 700084 / mc(2)155) (Mycobacterium smegmatis): mhpA, 3-(3-hydroxy-phenyl)propionate/3-hydroxycinnamic acid hydroxylase (A0R1T4; by sequence model)
- Mycolicibacterium vanbaalenii (strain DSM 7251 / JCM 13017 / BCRC 16820 / KCTC 9966 / NRRL B-24157 / PYR-1) (Mycobacterium vanbaalenii): mhpA, 3-(3-hydroxy-phenyl)propionate/3-hydroxycinnamic acid hydroxylase (A1TCX2; by sequence model)
- Paraburkholderia xenovorans (strain LB400): mhpA, 3-(3-hydroxy-phenyl)propionate/3-hydroxycinnamic acid hydroxylase (Q13QI0; by sequence model)
- Shigella sonnei (strain Ss046): mhpA, 3-(3-hydroxy-phenyl)propionate/3-hydroxycinnamic acid hydroxylase (Q3Z585; by sequence model)

Literature: PMID:9098055
